CANT1
Organism: Homo sapiens
Identifier: Q8WVQ1
Protein name: Soluble calcium-activated nucleotidase 1

Regulation collected from pathway and interaction resources:
1. Binding partners, no direction known: CANT1 [HINT, HPRD; PMID 15006348, 16835225, 12167635]

Intercellular roles and location: ecm, extracellular, intracellular, plasma membrane, transmembrane, transmembrane predicted